Organism: Mus musculus

Ligands in cell-cell communication lists:
1. Prlh: listed by Baccin 2020, Cain 2020, CellChatDB v2, CellTalkDB, ConnectomeDB2025, LIANA mouse consensus, NicheNet v1, Skelly 2018, Yuzwa 2016; PRLH signalling; secreted signaling; KEGG: mmu04080; inferred from the human pair; other ligand; curators' verdict: not expressed; PMID 10475064, 11030716, 9607765, 12606605
2. Npy (Pro-neuropeptide Y): listed by Baccin 2020, Cain 2020, ConnectomeDB2025, LIANA mouse consensus, NicheNet v1, OmniPath ligrecextra, Skelly 2018; inferred from the human pair; inhibition; secreted ligand; curators' verdict: not expressed; PMID 15885496
3. Pthlh (Parathyroid hormone-related protein): listed by Baccin 2020, Cain 2020, LIANA mouse consensus, NicheNet v1, Skelly 2018; secreted ligand; curators' verdict: not expressed
4. G3UWC3: listed by OmniPath ligrecextra; stimulation; PMID 11030716, 9607765, 10475064, 12606605
5. Q924X4: listed by OmniPath ligrecextra; stimulation

Receptor: Prlhr
Protein name: Prolactin-releasing peptide receptor